An enzyme

Reactions in KEGG:
* beta-Amyrin + 2 [Reduced NADPH---hemoprotein reductase] + 2 Oxygen <=> 11-Oxo-beta-amyrin + 3 H2O + 2 [Oxidized NADPH---hemoprotein reductase] (R09817)
* beta-Amyrin + [Reduced NADPH---hemoprotein reductase] + Oxygen <=> 11alpha-Hydroxy-beta-amyrin + H2O + [Oxidized NADPH---hemoprotein reductase] (R09815)
* 11alpha-Hydroxy-beta-amyrin + [Reduced NADPH---hemoprotein reductase] + Oxygen <=> 11-Oxo-beta-amyrin + 2 H2O + [Oxidized NADPH---hemoprotein reductase] (R09816)

Name of this enzyme: Transferred to 1.14.14.152
EC 1.14.13.134
Class: Oxidoreductases > Acting on paired donors, with incorporation or reduction of molecular oxygen > With NADH or NADPH as one donor, and incorporation of one atom of oxygen into the other donor

Comment:
* Transferred entry: beta-amyrin 11-oxidase. Now EC 1.14.14.152, beta-amyrin 11-oxidase

History:
* EC 1.14.13.134 created 2011, deleted 2018
